MIR23B (microRNA 23b)
Signalling relations curated in SPIKE. Organism: Homo sapiens.

Upstream: MYC inhibits (-) MIR23B by transcription regulation [Gao 2009, PMID 19219026]
Downstream: MIR23B inhibits (-) PLAU. Luciferase activity assay [Salvi 2009, PMID 19490101]
Downstream: MIR23B inhibits (-) GLS by mrna stability [Gao 2009, PMID 19219026]
Downstream: MIR23B inhibits (-) GLS2 by mrna stability [Gao 2009, PMID 19219026]
Downstream: MIR23B inhibits (-) MET. Luciferase activity assay [Salvi 2009, PMID 19490101]